Type: synthetic organic, approved drug

Targets:
5-HT1A receptor [HTR1A] (antagonist; pKi 7.1; human; PMID 9760039)
5-HT2A receptor [HTR2A] (antagonist; pKi 7.4-8.0; human; PMID 12629531, 12176106)
5-HT2C receptor [HTR2C] (antagonist; pKi 7.2-7.3; human; PMID 12629531, 10991983)
5-HT6 receptor [HTR6] (antagonist, inverse agonist; pKi 7.2; human; PMID 15821958)
5-HT6 receptor [Htr6] (antagonist, inverse agonist; pKi 8.2; rat; PMID 7908055)
5-HT7 receptor [Htr7] (antagonist, inverse agonist; pKi 7.2; rat; PMID 7908055)
5-HT7 receptor [HTR7] (antagonist, inverse agonist; pKi 7.1; human; PMID 15821958)
D1 receptor [DRD1] (antagonist; pKi 7.0; human; PMID 1826762)
D5 receptor [DRD5] (antagonist; pKi 5.6; human; PMID 1826762)
H1 receptor [HRH1] (antagonist; pKi 7.7; human; PMID 12629531)
Kir3.2 [Kcnj6] (gating inhibitor, antagonist; pEC50 4.2; mouse; PMID 10780978)

Ligand: thioridazine